Metabolic pathway constructed by Metscape
Chemotherapeutic resistant cholangiocarcinoma displayed distinct intratumoral microbial composition and metabolic profiles. Sirinya Sitthirak, et al. PeerJ. 2022;10:e13876. PMC9390323, F6

(A) the metabolic network of LDGem resistance group (B) the metabolic network of LDCis resistance group. The red box represents significantly increased metabolites in resistance group (adjusted P value < 0.05).
